Reaction: (R)-allantoin (MNXM1092555) + CO2 (MNXM13) = (S)-5-hydroxyisourate (MNXM1137) + H2O (WATER)
Mass and charge balanced.
Compounds:
- (R)-allantoin (MNXM1092555; chebi:15677), C4H6N4O3, charge 0, SMILES NC(=O)N[C@@H]1NC(=O)NC1=O
- CO2 (MNXM13; chebi:16526), CO2, charge 0, SMILES O=C=O
- (S)-5-hydroxyisourate (MNXM1137; metacycM:5-HYDROXYISOURATE), C5H4N4O4, charge 0, SMILES O=C1N=C2NC(=O)N[C@@]2(O)C(=O)N1
- H2O (WATER; mnx:WATER), H2O, charge 0, SMILES [H]O[H]

The same reaction in each source database:
- KEGG: 5-Hydroxyisourate + H+ + H2O <=> (R)(-)-Allantoin + CO2
- ModelSEED: H2O + 5-Hydroxyisourate = CO2 + (R)-Allantoin

Names: R06063

Source identifiers: KEGG R06063, ModelSEED rxn04132
MetaNetX MNXR110012
